Curated lipid reactions of one Euglena gracilis enzyme (SwissLipids):

- (2E)-hexenoyl-CoA + NADH + H(+) => hexanoyl-CoA + NAD(+) [RHEA:52578]
- (2E)-butenoyl-CoA + NADH + H(+) => butanoyl-CoA + NAD(+) [RHEA:52574]

Name of this entry: TER (Trans-2-enoyl-CoA reductase, Q5EU90), Euglena gracilis.